S-adenosyl-L-methionine biosynthesis in Clostridium botulinum (strain Langeland / NCTC 10281 / Type F)

Class: Amino-acid biosynthesis

Sub-pathway: S-adenosyl-L-methionine from L-methionine
Step 1 of 1: S-adenosylmethionine synthase, gene metK (CLI_0231), UniProt A7G9S1, EC 2.5.1.6
  L-methionine + ATP + H2O = S-adenosyl-L-methionine + phosphate + diphosphate [RHEA:21080]
  Cofactors: Mg(2+), K(+)
  Location: Cytoplasm
  Evidence for the pathway: by sequence model
